Text mining of the figure suggests these Homo sapiens genes: FADD, SIRT1, BAX, BID, DIABLO

Caption: In the intrinsic pathway, the pro-apoptotic protein Puma is the target of miR-221/222 and is regulated by p53, target of the protein SIRT1, itself regulated by miR-34a. Anti-apoptotic protein Bcl-2 is the direct target of miR-15a/16, and Bcl-xL is the indirect target of some members of the miR-17/92 and miR-106b/25 clusters that regulate the pro-apoptotic protein Bim. Several miRNAs repress the apoptosome proteins, such as miR-21 targeting APAF-1 and miR-133 targeting caspase-9. miR-1 is a pro-apoptotic miRNA targeting HSP60 and HSP70, proteins that inhibit apoptosome formation. In the extrinsic pathway, concerning the CD95 receptor and its ligand CD95L (or FAS-L), miR-21 acts as a repressor of this ligand, whereas miR-182 lowers FADD expression. miR-21 also plays a role in caspase-3 regulation.
Paper: MicroRNAs: molecular features and role in cancer. Elodie Lages, et al. Front Biosci. ;17:2508-2540. PMC3815439, F13
Pathway figure: MicroRNAs: molecular features and role in cancer
